hsa-miR-6874-3p
Homo sapiens, miRTarBase

Content: experimentally tested microRNA to target interactions; genes are those of the organism named

Weak evidence from HITS-CLIP, PMID 19536157 (6):
ATRN, SEC62, SH3GLB1, MCM8, AIFM2, MSX2

Weak evidence from HITS-CLIP, PMID 23313552 (3):
UBQLN1, NSD1, PPP1R10

Weak evidence from HITS-CLIP, PMID 23824327 (11):
AQR, AREL1, CCDC93, CISD3, COL9A2, PCNX2, PPP1R15A, TRPM7, YY2, ZNF175, ZNF592

Weak evidence from PAR-CLIP, PMID 20371350 (4):
- ANP32E (acidic nuclear phosphoprotein 32 family member E)
- DUSP3 (dual specificity phosphatase 3)
- POLDIP2 (DNA polymerase delta interacting protein 2)
- TRIB1 (tribbles pseudokinase 1)

Weak evidence from PAR-CLIP, PMID 21572407 (6):
BOC, FRAT2, KIF23, SGO1, TMEM117, ZNF264

Weak evidence from PAR-CLIP, PMID 22012620 (2):
CRIM1, HIC2

Weak evidence from PAR-CLIP, PMID 22100165 (2):
- NPTX2 (neuronal pentraxin 2)
- TRNT1 (tRNA nucleotidyl transferase 1)

Weak evidence from PAR-CLIP, PMID 22291592 (1):
NPY4R

Weak evidence from PAR-CLIP, PMID 23446348 (1):
KHSRP

Weak evidence from PAR-CLIP, PMID 23592263 (6):
APC2 ATP5MC3 BCL2L11 CYP1B1 PEG10 ZNFX1

Weak evidence from PAR-CLIP, PMID 26701625 (3):
EIF4H, GPATCH3, NACC2

Weak evidence from PAR-CLIP, PMID 27292025 (3):
SURF2, GPRIN2, STMP1
